Organism: Pseudomonas savastanoi pv. phaseolicola (strain 1448A / Race 6) (Pseudomonas syringae pv. phaseolicola (strain 1448A / Race 6))

Sub-pathway: L-histidine from 5-phospho-alpha-D-ribose 1-diphosphate
Step 1 of 9: ATP phosphoribosyltransferase, gene hisG (PSPPH_4138), UniProt Q48EC8, EC 2.4.2.17
  1-(5-phospho-beta-D-ribosyl)-ATP + diphosphate = 5-phospho-alpha-D-ribose 1-diphosphate + ATP [RHEA:18473]
  Location: Cytoplasm
  Evidence for the pathway: by sequence model
Step 1 of 9: ATP phosphoribosyltransferase regulatory subunit, gene hisZ (PSPPH_0569), UniProt Q48NZ8
  Location: Cytoplasm
  Function: Required for the first step of histidine biosynthesis. May allow the feedback regulation of ATP phosphoribosyltransferase activity by histidine.
  Evidence for the pathway: by sequence model
Step 2 of 9: Phosphoribosyl-ATP pyrophosphatase, gene hisE (PSPPH_0368), UniProt Q48PJ8, EC 3.6.1.31
  1-(5-phospho-beta-D-ribosyl)-ATP + H2O = 1-(5-phospho-beta-D-ribosyl)-5'-AMP + diphosphate + H(+) [RHEA:22828]
  Location: Cytoplasm
  Evidence for the pathway: by sequence model
Step 3 of 9: Phosphoribosyl-AMP cyclohydrolase, gene hisI (PSPPH_0369), UniProt Q48PJ7, EC 3.5.4.19
  1-(5-phospho-beta-D-ribosyl)-5'-AMP + H2O = 1-(5-phospho-beta-D-ribosyl)-5-[(5-phospho-beta-D-ribosylamino)methylideneamino]imidazole-4-carboxamide [RHEA:20049]
  Cofactors: Mg(2+), Zn(2+)
  Location: Cytoplasm
  Evidence for the pathway: by sequence model
Step 4 of 9: 1-(5-phosphoribosyl)-5-[(5-phosphoribosylamino)methylideneamino] imidazole-4-carboxamide isomerase, gene hisA (PSPPH_4923), UniProt Q48C80, EC 5.3.1.16
  1-(5-phospho-beta-D-ribosyl)-5-[(5-phospho-beta-D-ribosylamino)methylideneamino]imidazole-4-carboxamide = 5-[(5-phospho-1-deoxy-D-ribulos-1-ylimino)methylamino]-1-(5-phospho-beta-D-ribosyl)imidazole-4-carboxamide [RHEA:15469]
  Location: Cytoplasm
  Evidence for the pathway: by sequence model
Step 5 of 9: Imidazole glycerol phosphate synthase subunit HisF, gene hisF (PSPPH_4922), UniProt Q48C81, EC 4.3.2.10
  5-[(5-phospho-1-deoxy-D-ribulos-1-ylimino)methylamino]-1-(5-phospho-beta-D-ribosyl)imidazole-4-carboxamide + L-glutamine = D-erythro-1-(imidazol-4-yl)glycerol 3-phosphate + 5-amino-1-(5-phospho-beta-D-ribosyl)imidazole-4-carboxamide + L-glutamate + H(+) [RHEA:24793]
  Location: Cytoplasm
  Evidence for the pathway: by sequence model
Step 5 of 9: Imidazole glycerol phosphate synthase subunit HisH, gene hisH (PSPPH_4925), UniProt Q48C78, EC 4.3.2.10, 3.5.1.2
  5-[(5-phospho-1-deoxy-D-ribulos-1-ylimino)methylamino]-1-(5-phospho-beta-D-ribosyl)imidazole-4-carboxamide + L-glutamine = D-erythro-1-(imidazol-4-yl)glycerol 3-phosphate + 5-amino-1-(5-phospho-beta-D-ribosyl)imidazole-4-carboxamide + L-glutamate + H(+) [RHEA:24793]
  L-glutamine + H2O = L-glutamate + NH4(+) [RHEA:15889]
  Location: Cytoplasm
  Function: IGPS catalyzes the conversion of PRFAR and glutamine to IGP, AICAR and glutamate. The HisH subunit catalyzes the hydrolysis of glutamine to glutamate and ammonia as part of the synthesis of IGP and AICAR. The resulting ammonia molecule is channeled to the active site of HisF.
  Evidence for the pathway: by sequence model
Step 6 of 9: Imidazoleglycerol-phosphate dehydratase, gene hisB (PSPPH_4926), UniProt Q48C77, EC 4.2.1.19
  D-erythro-1-(imidazol-4-yl)glycerol 3-phosphate = 3-(imidazol-4-yl)-2-oxopropyl phosphate + H2O [RHEA:11040]
  Location: Cytoplasm
  Evidence for the pathway: by sequence model
Step 7 of 9: Histidinol-phosphate aminotransferase, gene hisC (PSPPH_4136), UniProt Q48ED0, EC 2.6.1.9
  L-histidinol phosphate + 2-oxoglutarate = 3-(imidazol-4-yl)-2-oxopropyl phosphate + L-glutamate [RHEA:23744]
  Cofactors: pyridoxal 5'-phosphate
  Evidence for the pathway: by sequence model
Step 9 of 9: Histidinol dehydrogenase, gene hisD (PSPPH_4137), UniProt Q48EC9, EC 1.1.1.23
  L-histidinol + 2 NAD(+) + H2O = L-histidine + 2 NADH + 3 H(+) [RHEA:20641]
  Cofactors: Zn(2+)
  Evidence for the pathway: by sequence model

Pathway: L-histidine biosynthesis (amino-acid biosynthesis) in Pseudomonas savastanoi pv. phaseolicola (strain 1448A / Race 6) (Pseudomonas syringae pv. phaseolicola (strain 1448A / Race 6)).
